Proposed model for curcumin-induced DNA demethylation of hGCCs
Curcumin-Induced DNA Demethylation in Human Gastric Cancer Cells Is Mediated by the DNA-Damage Response Pathway. Ruiying Tong, et al. Oxid Med Cell Longev. 2020;2020:2543504. PMC7317311, F5

Proposed model for curcumin-induced DNA demethylation of hGCCs. Curcumin at high concentration elevates the level of intracellular ROS in hGCCs, causing mitochondrial damage (exhibited by the decrease in Δψm), DNA damage, and apoptosis. DNA damage then triggers DDR and recruits ATM/ATR/DNA-PK to strand break sites to repair damaged DNA. ATM/ATR/DNA-PK can phosphorylate both histone γH2AX on chromatin flanking double strain break sites and p53, resulting in the activation of the p53 pathway. This leads to apoptosis, with upregulation of the target genes, p21 and GADD45A. Expressed p21 and GADD45A may then inhibit the combination of cyclin D with CDK4,6 and cyclin E with CDK2 and prevent the phosphorylation of Rb by these cyclin/CDK complexes and, thereby, induce cell cycle arrest. Nonphosphorylated Rb may associate with E2F factors and inhibit the expression of E2F-regulated genes, including Cyclin E and DNMT1. The downregulation of DNMT1 may then lead to DNA demethylation after DNA is replicated in the S phase of the cell cycle.

Possible Homo sapiens genes, matched automatically to the figure's text: E2F3, E2F8, E2F1, E2F2, E2F4, E2F5, E2F6, E2F7, CDK2, PRKDC
